ZBTB14 (zinc finger and BTB domain containing 14)
Homo sapiens, TRRUST v2

Content: regulatory links found by sentence-based text mining and checked by hand

Activated targets (1):
- FHL2 (four and a half LIM domains 2): PMID 21540083
